A KEGG ortholog group

## Reactions catalysed
- 4-Hydroxybutanoic acid + Acetyl-CoA <=> 4-Hydroxybutyryl-CoA + Acetate (R05336)

## Pathways
- Butanoate metabolism (map00650)
- Metabolic pathways (map01100)
- Carbon metabolism (map01200)

Name of this ortholog: 4-hydroxybutyrate CoA-transferase
KEGG ortholog K18122
Symbol: cat2, abfT
EC: 2.8.3.-

## References
- Gerhardt A et al. Fermentation of 4-aminobutyrate by Clostridium aminobutyricum: cloning of two genes involved in the formation and dehydration of 4-hydroxybutyryl-CoA. Arch Microbiol 174:189-99 (2000) PMID:11041350
- Scherf U and Buckel W. Purification and properties of 4-hydroxybutyrate coenzyme A transferase from Clostridium aminobutyricum. Appl Environ Microbiol 57:2699-702 (1991) PMID:1768145
